Organism: Homo sapiens
Source: CORUM
Cell line: human brain cytosol
Purification: far western blotting; fluorescence technology; mass spectrometry studies of complexes
Reference: PMID 10464279

Subunits (2):
- MAPT (microtubule associated protein tau): Microtubule-associated protein tau
- SNCA (synuclein alpha): Alpha-synuclein

Complex: MAPT-SNCA complex
Alpha-synuclein binds to TAU/MAPT and stimulates the protein kinase A-catalyzed tau phosphorylation of serine residues 262 and 356. It is supposed that alpha-synuclein modulates the phosphorylation of soluble axonal TAU and thereby indirectly affects the stability of axonal microtubules (PMID: 10464279).
Functions: microtubule associated complex; protein phosphorylation; tau protein binding
Drugs: Flortaucipir F 18 is the only approved PET tracer compound for the visualisation of tau aggregation (PMID: 37330290). It binds to paired helical filaments of tau in aging and Alzheimer's disease (PMID: 30704514).
